ModE regulon
Ralstonia eutropha JMP134, RegPrecise 3

Biological process: Molybdenum homeostasis
Effector: Molybdate
Regulator family: ModE
Regulator locus tag: Reut_A0630
Regulog: ModE - Ralstonia
Regulator type: Transcription factor
Regulation mode: repressor
Size: 3 genes in 1 operons
Method: comparative genomics reconstruction; positions are relative to the first gene's start codon

Regulated operons:
Operon modA-modB-modC
  Site: CTCGCTATATACAGCCTTATATTGCGCC at -82 (score 4.8)
  modA (Reut_A0634): Molybdenum ABC transporter, periplasmic molybdenum-binding protein ModA (TC 3.A.1.8.1)
  modB (Reut_A0633): Molybdenum transport system permease protein ModB (TC 3.A.1.8.1)
  modC (Reut_A0632): Molybdenum transport ATP-binding protein ModC (TC 3.A.1.8.1)
